Left side:
- (R)-noradrenaline [(R)-noradrenaline(1+)]: CHEBI:72587; formula C8H12NO3, charge 1; SMILES [NH3+]C[C@H](O)c1ccc(O)c(O)c1
- O2 [dioxygen]: CHEBI:15379; formula O2, charge 0; SMILES O=O
- H2O [water]: CHEBI:15377; formula H2O, charge 0; SMILES O
Right side:
- (R)-3,4-dihydroxymandelaldehyde: CHEBI:180943; formula C8H8O4, charge 0; SMILES O=C[C@H](O)c1ccc(O)c(O)c1
- H2O2 [hydrogen peroxide]: CHEBI:16240; formula H2O2, charge 0; SMILES OO
- NH4(+) [ammonium]: CHEBI:28938; formula H4N, charge 1; SMILES [NH4+]
Reaction SMILES (left to right): [NH3+]C[C@H](O)C1=CC(O)=C(O)C=C1.O=O.[H]O[H]>>[H]C(=O)[C@H](O)C1=CC(O)=C(O)C=C1.[H]OO[H].[H][N+]([H])([H])[H]
Status: approved, chemically balanced.

Enzymes curated in Swiss-Prot (18 proteins, 11 organisms):
- Homo sapiens (Human): MAOA, Amine oxidase [flavin-containing] A (P21397; experimental; PMID:20493079); MAOB, Amine oxidase [flavin-containing] B (P27338; experimental; PMID:20493079)
- Rattus norvegicus (Rat): Maob, Amine oxidase [flavin-containing] B (P19643; experimental; PMID:20493079); Maoa, Amine oxidase [flavin-containing] A (P21396; experimental; PMID:20493079)
- Bos taurus (Bovine): MAOA, Amine oxidase [flavin-containing] A (P21398; by similarity); MAOB, Amine oxidase [flavin-containing] B (P56560; by similarity)
- Canis lupus familiaris (Dog) (Canis familiaris): MAOA, Amine oxidase [flavin-containing] A (P58027; by similarity); MAOB, Amine oxidase [flavin-containing] B (Q7YRB7; by similarity)
- Cavia porcellus (Guinea pig): MAOB, Amine oxidase [flavin-containing] B (P58028; by similarity)
- Danio rerio (Zebrafish) (Brachydanio rerio): mao, Amine oxidase [flavin-containing] (Q6NSN2; by similarity)
- Equus caballus (Horse): MAOA, Amine oxidase [flavin-containing] A (Q5NU32; by similarity)
- Mus musculus (Mouse): Maoa, Amine oxidase [flavin-containing] A (Q64133; by similarity); Maob, Amine oxidase [flavin-containing] B (Q8BW75; by similarity)
- Ovis aries (Sheep): MAOA, Amine oxidase [flavin-containing] A (O18851; by similarity)
- Pongo abelii (Sumatran orangutan) (Pongo pygmaeus abelii): MAOA, Amine oxidase [flavin-containing] A (Q5RE60; by similarity); MAOB, Amine oxidase [flavin-containing] B (Q5RE98; by similarity)
- Sus scrofa (Pig): MAOB, Amine oxidase [flavin-containing] B (Q6PLK3; by similarity); MAOA, Amine oxidase [flavin-containing] A (Q6Q2J0; by similarity)

Literature: PMID:29637260, PMID:20493079

These participants make up RHEA:69076: (R)-noradrenaline + O2 + H2O = (R)-3,4-dihydroxymandelaldehyde + H2O2 + NH4(+)
Gene Ontology function: GO:0008131 primary methylamine oxidase activity
Cross-references: MetaCyc RXN-10907; KEGG R02532
Specific form of: a primary methyl amine + O2 + H2O = an aldehyde + H2O2 + NH4(+) (RHEA:16153)
